glycosaminoglycan-protein linkage region biosynthesis (MetaCyc pathway)

8 reactions in ModelSEED biochemistry, ordered through shared intermediates.

1. UDP-xylose + Core-Protein-L-Serine <=> UDP + H+ + Core-Protein-L-Ser-Xyl
  UDP-D-xylose:core protein xylosyltransferase, rxn17619; EC 2.4.2.26
2. UDP-galactose + Core-Protein-L-Ser-Xyl <=> UDP + H+ + CPD-8202
  UDP-galactose:O-beta-D-xylosylprotein 4-beta-D-galactosyltransferase, rxn17511; EC 2.4.1.133
3. UDP-galactose + CPD-8202 <=> UDP + H+ + Gal-Gal-Xyl-Proteins
  galactosyltransferase II, rxn17513; EC 2.4.1.134
4. UDPglucuronate + Gal-Gal-Xyl-Proteins <=> UDP + H+ + GlcA-Gal-Gal-Xyl-Proteins
  glucuronosyltransferase I, rxn17515; EC 2.4.1.135
5. UDP-xylose + Protein-L-serines <=> UDP + H+ + Core-Protein-L-Ser-Xyl
  unnamed reaction, rxn47722; EC 2.4.2.26
6. Core-Protein-L-Ser-Xyl + UDP-D-galactopyranose <=> UDP + H+ + CPD-8202
  unnamed reaction, rxn42169; EC 2.4.1.133
7. CPD-8202 + UDP-D-galactopyranose <=> UDP + H+ + Gal-Gal-Xyl-Proteins
  unnamed reaction, rxn46985; EC 2.4.1.134
8. UDPglucuronate + Gal-Gal-Xyl-Proteins <=> UDP + H+
  unnamed reaction, rxn43956; EC 2.4.1.135

Classes: Glycosaminoglycan Biosynthesis; Polysaccharide Biosynthesis; Protein Glycosylation; Protein Modification; Glycan Biosynthesis; Macromolecule Modification; Glycan Pathways; Carbohydrate Biosynthesis

Contained in: dermatan sulfate biosynthesis; chondroitin sulfate biosynthesis; heparan sulfate biosynthesis